# UDP-D-glucuronate + Thomsen-Friedenreich antigen <=> UDP + Glucuronylated core 1 glycans (linear)
KEGG reaction R12482

[Equation]
UDP-D-glucuronate + Thomsen-Friedenreich antigen <=> UDP + Glucuronylated core 1 glycans (linear)

[Pathways]
  Other types of O-glycan biosynthesis (map00514)

[Enzymes]
  galactosylgalactosylxylosylprotein 3-beta-glucuronosyltransferase (EC 2.4.1.135)

[Orthologs]
  beta-1,3-glucuronyltransferase P (GlcAT-P, K23840)
